Organism: Homo sapiens

Complexes listed under this subunit:
- Sur2 subcomplex of mediator: MED24, MED23, [this subunit] [Compleat; PMID 11934987]

Subunit: MED16